matrix metalloproteinase-17 (membrane-inserted)
KEGG ortholog K07997
Symbol: MMP17
EC: 3.4.24.-

## Pathways
- Parathyroid hormone synthesis, secretion and action (map04928)

## Functional classification
- KEGG Orthology (KO) > Brite Hierarchies > Protein families: metabolism > Peptidases and inhibitors
- Peptidases and inhibitors > Metallo peptidases > Family M10

## Genes in model organisms
- Homo sapiens (human): MMP17
- Mus musculus (house mouse): Mmp17
- Rattus norvegicus (rat): Mmp17
- Danio rerio (zebrafish): mmp17b, mmp17a

## References
- Amalinei C et al. Biology of metalloproteinases. Rom J Morphol Embryol 48:323-34 (2007)
- Kajita M et al. Human membrane type-4 matrix metalloproteinase (MT4-MMP) is encoded by a novel major transcript: isolation of complementary DNA clones for human and mouse mt4-mmp transcripts. FEBS Lett 457:353-6 (1999) doi:10.1016/S0014-5793(99)01065-0
